Enzyme: 4-hydroxy-4-methyl-2-oxoglutarate aldolase
EC 4.1.3.17
Class: Lyases > Carbon-carbon lyases > Oxo-acid-lyases
Systematic name: 4-hydroxy-4-methyl-2-oxoglutarate pyruvate-lyase (pyruvate-forming)
Also called: pyruvate aldolase; gamma-methyl-gamma-hydroxy-alpha-ketoglutaric aldolase; 4-hydroxy-4-methyl-2-ketoglutarate aldolase; 4-hydroxy-4-methyl-2-oxoglutarate pyruvate-lyase; HMG aldolase; CHA aldolase; 4-carboxy-4-hydroxy-2-oxoadipate aldolase

## Reaction
* (1) 4-hydroxy-4-methyl-2-oxoglutarate = 2 pyruvate
* (2) 2-hydroxy-4-oxobutane-1,2,4-tricarboxylate = oxaloacetate + pyruvate

## Reactions in KEGG
* Parapyruvate <=> 2 Pyruvate (R00008)
* 4-Carboxy-4-hydroxy-2-oxoadipate <=> Oxaloacetate + Pyruvate (R00350)

## Substrates
* 4-hydroxy-4-methyl-2-oxoglutarate; 2-hydroxy-4-oxobutane-1,2,4-tricarboxylate

## Products
* pyruvate; oxaloacetate

## Pathways
* Benzoate degradation (map00362)
* C5-Branched dibasic acid metabolism (map00660)
* Metabolic pathways (map01100)
* Microbial metabolism in diverse environments (map01120)

## Comment
* Requires a divalent metal ion [3]. This enzyme participates in the degradation of 3,4-dihydroxybenzoate (via the meta-cleavage pathway), phthalate, syringate and 3,4,5-trihydroxybenzoate [1-3]. The enzyme from Pseudomonas straminea can also catalyse the activity of EC 4.1.3.16, 4-hydroxy-2-oxoglutarate aldolase, and the decarboxylation of oxaloacetate [3].

## Orthologs
* 4-hydroxy-4-methyl-2-oxoglutarate aldolase (ligK, galC, K10218)

## History
* EC 4.1.3.17 created 1972, modified 2012

## References
* Tack BF et al. Purification and properties of 4-hydroxy-4-methyl-2-oxoglutarate aldolase. J Biol Chem 247:6444-9 (1972) PMID:5076765
* Wood WA. 2-Keto-3-deoxy-6-phosphogluconic and related aldolases. In: Boyer PD (ed). The Enzymes. 3rd ed. Vol. 7. New York: Academic Press; 1972. p. 281-302.
* Maruyama K. Purification and properties of 4-hydroxy-4-methyl-2-oxoglutarate aldolase from Pseudomonas ochraceae grown on phthalate. J Biochem 108:327-33 (1990) PMID:2229032
* Nogales J et al. Unravelling the gallic acid degradation pathway in bacteria: the gal cluster from Pseudomonas putida. Mol Microbiol 79:359-74 (2011) PMID:21219457
